Vrk2 (vaccinia related kinase 2)
Mus musculus, PhosphoSitePlus kinase-substrate dataset

Notation: residue and position, then seven residues on each side, with modifiable residues in lower case

Substrates (1):
- Trp53 (transformation related protein 53): S18 IsLELPLsQEtFsGL in P53_TAD (in vivo, human kinase); T21 ELPLsQEtFsGLWKL in P53_TAD (in vivo and in vitro, human kinase); T21 ELPLsQEtFsGLWKL in P53_TAD (in vitro, human kinase)
